CX 3543
Homo sapiens, Comparative Toxicogenomics Database, MeSH C545184

CX 3543 results in increased expression of protein:
- H2AX, RAD51, TP53BP1 (PMID 28211448)

CX 3543 results in increased cleavage of protein:
- CASP3, PARP1 (PMID 19738048)

CX 3543 results in increased phosphorylation of protein:
- H2AX (PMID 19738048)

CX 3543 affects the localization of protein:
- NUCLEOLIN (PMID 19738048)

Interactions in context:
- BRCA2 protein affects the reaction [CX 3543 results in increased expression of H2AX protein] (PMID 28211448)
- BRCA2 protein affects the reaction [CX 3543 results in increased expression of TP53BP1 protein] (PMID 28211448)
- z-Val-Ala-Asp(Ome)-fluoromethylketone inhibits the reaction [CX 3543 results in increased phosphorylation of H2AX protein] (PMID 19738048)
- z-Val-Ala-Asp(Ome)-fluoromethylketone inhibits the reaction [CX 3543 results in increased cleavage of PARP1 protein] (PMID 19738048)

Effects on cell and tissue processes:
- CX 3543 results in increased apoptotic process, in A549 Cells (PMID 19738048)
- [CX 3543 results in increased apoptotic process] which results in increased cleavage of CASP3 protein, in A549 Cells (PMID 19738048)
- [CX 3543 results in increased apoptotic process] which results in increased cleavage of PARP1 protein, in A549 Cells (PMID 19738048)
- [CX 3543 results in increased DNA catabolic process, endonucleolytic] which results in increased apoptotic process, in HL-60 Cells (PMID 19738048)
- BRCA2 protein affects the reaction [CX 3543 results in decreased cellular metabolic process], in Colon, Cell Line, Tumor (PMID 28211448)
- CX 3543 results in decreased cellular metabolic process, in Breast, Cell Line, Tumor (PMID 19738048)
- CX 3543 results in decreased cellular metabolic process, in Central Nervous System, Cell Line, Tumor (PMID 19738048)
- CX 3543 results in decreased cellular metabolic process, in Colon, Cell Line, Tumor (PMID 19738048, 28211448)
- CX 3543 results in decreased cellular metabolic process, in MCF-7 Cells (PMID 19738048)
- CX 3543 results in decreased cellular metabolic process, in Precursor Cells, T-Lymphoid, Cell Line, Tumor (PMID 19738048)
- CX 3543 results in decreased cellular metabolic process, in Macrophages, Cell Line, Tumor (PMID 19738048)
- CX 3543 results in decreased cellular metabolic process, in B-Lymphocytes, Cell Line, Tumor (PMID 19738048)
- CX 3543 results in decreased cellular metabolic process, in Bone Marrow Cells, Cell Line, Tumor (PMID 19738048)
- CX 3543 results in decreased cellular metabolic process, in Monocyte-Macrophage Precursor Cells, Cell Line, Tumor (PMID 19738048)
- CX 3543 results in decreased cellular metabolic process, in HL-60 Cells (PMID 19738048)
- CX 3543 results in decreased cellular metabolic process, in K562 Cells (PMID 19738048)
- CX 3543 results in decreased cellular metabolic process, in THP-1 Cells (PMID 19738048)
- CX 3543 results in decreased cellular metabolic process, in Blood, Cell Line, Tumor (PMID 19738048)
- CX 3543 results in decreased cellular metabolic process, in T-Lymphocytes, Cell Line, Tumor (PMID 19738048)
- CX 3543 results in decreased cellular metabolic process, in Lymphoid Progenitor Cells, Cell Line, Tumor (PMID 19738048)
- CX 3543 results in decreased cellular metabolic process, in Killer Cells, Natural, Cell Line, Tumor (PMID 19738048)
- CX 3543 results in decreased cellular metabolic process, in Precursor Cells, B-Lymphoid, Cell Line, Tumor (PMID 19738048)
- CX 3543 results in decreased cellular metabolic process, in U937 Cells (PMID 19738048)
- CX 3543 results in decreased cellular metabolic process, in Melanocytes, Cell Line, Tumor (PMID 19738048)
- CX 3543 results in decreased cellular metabolic process, in Lung, Cell Line, Tumor (PMID 19738048)
- CX 3543 results in decreased cellular metabolic process, in Prostate, Cell Line, Tumor (PMID 19738048)
- CX 3543 results in decreased cellular metabolic process, in Ovary, Cell Line, Tumor (PMID 19738048)
- CX 3543 results in decreased cellular metabolic process, in Kidney, Cell Line, Tumor (PMID 19738048)
- CX 3543 results in decreased cellular metabolic process, in Pancreas, Cell Line, Tumor (PMID 19738048)
- Aphidicolin inhibits the reaction [[CX 3543 results in increased DNA catabolic process, endonucleolytic] which results in increased expression of TP53BP1 protein], in HCT116 Cells (PMID 28211448)
- CX 3543 results in increased DNA catabolic process, endonucleolytic, in HL-60 Cells (PMID 19738048)
- CX 3543 results in increased DNA catabolic process, endonucleolytic, in Bone and Bones, Cell Line, Tumor (PMID 28211448)
- CX 3543 results in increased DNA catabolic process, endonucleolytic, in HCT116 Cells (PMID 28211448)
- [CX 3543 results in increased DNA catabolic process, endonucleolytic] which results in increased expression of H2AX protein, in Bone and Bones, Cell Line, Tumor (PMID 28211448)
- [CX 3543 results in increased DNA catabolic process, endonucleolytic] which results in increased expression of TP53BP1 protein, in HCT116 Cells (PMID 28211448)
- CX 3543 results in decreased protein-DNA complex assembly, in A549 Cells (PMID 19738048)
- CX 3543 results in decreased RNA polymerase I activity, in HCT116 Cells, Cell Nucleus (PMID 19738048)
- CX 3543 results in decreased rRNA transcription, in A549 Cells (PMID 19738048)
- CX 3543 results in decreased rRNA transcription, in HCT116 Cells (PMID 28211448)
